Mating factor alpha-2 (MF(ALPHA)2, UniProt P32435)

Organism: Saccharomyces cerevisiae S288C

Regulation
Barrierpepsin activates (+) Mating factor alpha-2
Mating factor alpha-2 activates (+) Pheromone alpha factor receptor

Function
Mating pheromone alpha-factor, made by alpha cells; interacts with mating type a cells to induce cell cycle arrest and other responses leading to mating; also encoded by MF(ALPHA)1, which is more highly expressed; MF(ALPHA)2 has a paralog, MF(ALPHA)1, that arose from the whole genome duplication. - SGD